A KEGG ortholog group

Reactions catalysed
Ubiquinone + NADH + H+ + 4 H+ <=> Ubiquinol + NAD+ + 4 H+ (R11945)

Pathways
Oxidative phosphorylation (map00190)
Metabolic pathways (map01100)

Functional classification
Enzymes > 7. Translocases > 7.1  Catalysing the translocation of protons > 7.1.1  Linked to oxidoreductase reactions > 7.1.1.2  NADH:ubiquinone reductase (H+-translocating)

The ortholog described above: NADH-quinone oxidoreductase subunit L/M
KEGG ortholog K15863
Symbol: nuoLM
EC: 7.1.1.2

Cross-references
COG: COG1008 COG1009
GO: 0008137
TC: 3.D.1
